Phenolic glycolipid biosynthesis in Mycobacterium tuberculosis H37Rv
Subsystem of iEK1008, a genome-scale metabolic model of Mycobacterium tuberculosis H37Rv. It holds 3 reactions and 3 genes.

1. RPPDIMAS
   DTDP-L-rhamnose + Phenol phthiocerol dimycocerosate (Mtb) -> DTDP + H+ + Rhamnose phenol phthiocerol dimycocerosate (Mtb)  (cytosol)
   Genes: Rv2962c
   MetaNetX MNXR104085

2. RRPPDIMAS
   DTDP-L-rhamnose + Rhamnose phenol phthiocerol dimycocerosate (Mtb) -> DTDP + H+ + Rhamnose rhamnose phenol phthiocerol dimycocerosate (Mtb)  (cytosol)
   Genes: Rv2958c
   MetaNetX MNXR104086

3. FRRPPDIMAS
   GDP-L-fucose + Rhamnose rhamnose phenol phthiocerol dimycocerosate (Mtb) -> Fucose rhamnose rhamnose phenol phthiocerol dimycocerosate (Mtb) + GDP + H+  (cytosol)
   Genes: Rv2957
   MetaNetX MNXR99649

Genes: Rv2957, Rv2962c, Rv2958c